Caption: A, the scheme shows the most relevant metabolites regulating NAD-ME1 or NAD-ME2 activity. NAD-ME1 and -2 are differentially activated by intermediates of the TCA cycle (fumarate, succinate, and OAA), the glycolytic pathway (FBP and PEP), and CoA. B, shown is postulated regulation of NAD-ME activity in Arabidopsis by differential native association. The three native associations of NAD-ME (NAD-ME1, -2, and -H) display different kinetic responses to malate and differential regulation by metabolites. The most relevant differential properties among the oligomers are indicated.
Paper: Three Different and Tissue-specific NAD-Malic Enzymes Generated by Alternative Subunit Association in Arabidopsis thaliana. Marcos A. Tronconi, et al. J Biol Chem. 2010 Apr 16;285(16):11870-11879. PMC2852924, F6
Pathway figure: A, the scheme shows the most relevant metabolites regulating NAD-ME1 or NAD-ME2 activity
